RUVBL2: pathway-derived functional interactions
Reactome functional interaction network. Organism: Homo sapiens.

RUVBL2 acts on [activation] DKC1, GAR1, ILK, NHP2, NOP10, TERT, WRAP53.
RUVBL2 acts on [catalysis] H4C1.
RUVBL2 acts on and is inhibited (-) by [activation, inhibition] RPL11.
RUVBL2 is acted on by [expression control] CTCF.
RUVBL2 is functionally linked, without direction, to [same complex, same reaction] RUVBL1.
RUVBL2 is functionally linked, without direction, to [same complex, shared input] ACTL6A, ATF2, CTNNB1, KAT5, TCF7L2, TRRAP.
RUVBL2 is functionally linked, without direction, to [same complex] ACTB, BRD8, DMAP1, EP400, EPC1, ING3, MEAF6, MORF4L1, MORF4L2, MRGBP, VPS72, YEATS4.
RUVBL2 is functionally linked, without direction, to [same reaction] CREBBP, EP300.
RUVBL2 is inhibited by (-) [inhibition, same complex, shared input] MAX, MYC.